Organism: Yersinia enterocolitica serotype O:8 / biotype 1B (strain NCTC 13174 / 8081)

Sub-pathway: indole and pyruvate from L-tryptophan
Step 1 of 1: Tryptophanase, gene tnaA (YE0650), UniProt A1JJH3, EC 4.1.99.1
  L-tryptophan + H2O = indole + pyruvate + NH4(+) [RHEA:19553]
  Cofactors: pyridoxal 5'-phosphate
  Evidence for the pathway: by sequence model

Pathway: L-tryptophan degradation via pyruvate pathway (amino-acid degradation) in Yersinia enterocolitica serotype O:8 / biotype 1B (strain NCTC 13174 / 8081).
